Candidate Homo sapiens genes, from OCR of the figure and alias matching: SMAD4, MDM2, ACVR1

Caption: In response to activin stimulation, IKBα proteins are degraded in a PI3 kinase-dependent manner. This results in NFkB translocation to the nucleus leading to transcription of its target gene MDM2 and subsequent downregulation of p21. Activin signaling through NFkB results in increased cellular migration and that decreased survival of colon cancer cells is due to suppression of NFkB signaling by SMAD4.
Paper: NFkB is essential for activin-induced colorectal cancer migration via upregulation of PI3K-MDM2 pathway. Arundhati Jana, et al. Oncotarget. 2017 Jun 6;8(23):37377-37393. PMC5514916, F8
Pathway figure: NFkB is essential for activin-induced colorectal cancer migration via upregulation of PI3K-MDM2 pathway
